Endophilin
Organism: Homo sapiens
Source: UniProt family, family

Members (5):
- SH3GL1, SH3GL2, SH3GL3, SH3GLB1, SH3GLB2